Enzyme: benzoate 4-monooxygenase
EC 1.14.14.92
Class: Oxidoreductases > Acting on paired donors, with incorporation or reduction of molecular oxygen > With reduced flavin or flavoprotein as one donor, and incorporation of one atom of oxygen into the other donor
Systematic name: benzoate,[reduced NADPH---hemoprotein reductase]:oxygen oxidoreductase (4-hydroxylating)
Also called: benzoic acid 4-hydroxylase; benzoate 4-hydroxylase; benzoic 4-hydroxylase; benzoate-p-hydroxylase; p-hydroxybenzoate hydroxylase; CYP53A1 (gene name)

Reaction
* benzoate + [reduced NADPH---hemoprotein reductase] + O2 = 4-hydroxybenzoate + [oxidized NADPH---hemoprotein reductase] + H2O

Reactions in KEGG
* Benzoate + [Reduced NADPH---hemoprotein reductase] + Oxygen <=> 4-Hydroxybenzoate + [Oxidized NADPH---hemoprotein reductase] + H2O (R01295)

Substrates
* benzoate; [reduced NADPH---hemoprotein reductase]; O2

Products
* 4-hydroxybenzoate; [oxidized NADPH---hemoprotein reductase]; H2O

Pathways
* Benzoate degradation (map00362)
* Aminobenzoate degradation (map00627)
* Metabolic pathways (map01100)
* Microbial metabolism in diverse environments (map01120)

Comment
* A cytochrome P-450 (heme-thiolate) protein found in Aspergillus fungi.

Orthologs
* benzoate 4-monooxygenase (CYP53A1, K07824)

History
* EC 1.14.14.92 created 1976 as EC 1.14.13.12, transferred 2018 to EC 1.14.14.92

References
* Reddy CC and Vaidyanathan CS. Purification, properties and induction of a specific benzoate-4-hydroxylase from Aspergillus niger (UBC 814). Biochim Biophys Acta 384:46-57 (1975) PMID:236777
* Faber BW et al. Purification and characterization of benzoate-para-hydroxylase, a cytochrome P450 (CYP53A1), from Aspergillus niger. Arch Biochem Biophys 394:245-54 (2001) PMID:11594739
